Complex: Regulatory inactivation of dnaA (RIDA) complex
Organism: Escherichia coli K-12
Complex Portal accession: CPX-1945
Also called: RIDA complex

Regulatory role in DNA replication. dnaA-ATP-hydrolysis at oriC results in replication initiation. Formation of the RIDA complex promotes the hydrolysis of ATP bound to dnaA. The resultant ADP–dnaA is inactive in initiation.

Properties: In the clamp loading process, the octameric hda-beta clamp complex (CPX-1954) dissociates and assembles on DNA as a trimeric or tetrameric complex. One possible mechanism involves one hda molecule remaining bound to a protein of the beta-clamp, which is loaded onto the DNA to form the trimer. Alternatively, hda monomers bind to the beta-clamp already loaded on DNA. hda then binds dnaA.

Gene Ontology: DNA replication origin binding (GO:0003688); replication inhibiting complex (GO:1990078); regulation of DNA-dependent DNA replication initiation (GO:0030174)

Components:
1. ATP (CHEBI:15422)
2. dnaA (Chromosomal replication initiator protein DnaA, UniProt P03004)
3. dnaN (Beta sliding clamp, UniProt P0A988), 2 copies
4. hda (DnaA regulatory inactivator Hda, UniProt P69931), 1 copy

Evidence: physical interaction evidence used in manual assertion (ECO:0000353); intact:EBI-6553731
References: PMID 28168278, PMID 21708944